Kinase: PRKCB (protein kinase C beta)
Organism: Homo sapiens
Source: PhosphoSitePlus kinase-substrate dataset
Notation: residue and position, then seven residues on each side, with modifiable residues in lower case

Substrates (62):
- TP73 (tumor protein p73): S388 VPQPLVDsYRQQQQL (in vivo)
- ANXA1 (annexin A1): S28 yVQtVksskGGPGsA (in vivo)
- GRN (granulin precursor): S81 IFTVSGTsSCCPFPE in Granulin (in vivo)
- KCNE1 (potassium voltage-gated channel subfamily E regulatory subunit 1): S102 VQARVLEsYRSCYVV in ISK_Channel (in vivo)
- PPARA (peroxisome proliferator activated receptor alpha): S230 VKARVILsGKASNNP (in vitro); S179 RFGRMPRsEKAKLkA (in vitro)
- PIK3CG (phosphatidylinositol-4,5-bisphosphate 3-kinase catalytic subunit gamma): S582 LWHFRYEsLKHPKAY in PI3Ka (in vivo and in vitro)
- H3C1 (H3 clustered histone 1): T6 __ArtkQtArkstGG in Histone (in vivo and in vitro)
- RAB11A (RAB11A, member RAS oncogene family): S177 TEIYRIVsQkQMSDR (in vitro)
- VDR (vitamin D receptor): S51 CKGFFRRsMKRKALF in zf-C4 (in vitro, rat kinase)
- TRPM8 (transient receptor potential cation channel subfamily M member 8): S1040 CKEKNMEssVCCFKN (in vivo); S1041 KEKNMEssVCCFKNE (in vivo)
- CFLAR (CASP8 and FADD like apoptosis regulator): S193 LQAAIQKsLKDPSNN (in vivo); S193 LQAAIQksLkDPSNN (in vivo)
- CLDN1 (claudin 1): T191 CSCPRkTtsYPtPRP (in vivo)
- ORAI1 (ORAI calcium release-activated calcium modulator 1): S27 GGSTTsGsRRsRRRs (in vivo and in vitro); S30 TTsGsRRsRRRsGDG (in vivo and in vitro)
- ATF2 (activating transcription factor 2): S121 LAtPIIRsKIEEPSV (in vitro); S367 ERNRAAAsRCRQKRk in bZIP_1 (in vitro, rat kinase); S340 tPQtQSTsGRRRRAA (in vitro, rat kinase)
- PRKAA1 (protein kinase AMP-activated catalytic subunit alpha 1): S496 AtPQRsGsVsNyRSC in AdenylateSensor (in vivo)
- TOP2A (DNA topoisomerase II alpha): T1343 FsDFDEKtDDEDFVP (in vitro, cow kinase)
- PRKCB (protein kinase C beta): S660 QsEFEGFsFVNsEFL in Pkinase_C (in vivo and in vitro); S660 QsEFEGFsFVNsEFL in Pkinase_C (in vitro)
- EIF3A (eukaryotic translation initiation factor 3 subunit A): S1364 RAEKDREsLRRtKNE (in vivo)
- MYH9 (myosin heavy chain 9): S1916 AMNREVssLkNkLRr in Myosin_tail_1 (in vivo)
- OSBPL9 (oxysterol binding protein like 9): S287 PNTVPEFsYSSsEDE (in vivo and in vitro, mouse kinase)
- EIF6 (eukaryotic translation initiation factor 6): S235 QPstIAtsMRDsLID (in vitro)
- LMNB1 (lamin B1): S405 VtVsRAsssRsVRtt (in vivo and in vitro); S395 LkLsPsPssRVtVsR (in vivo and in vitro)
- STMN1 (stathmin 1): S25 QAFELILsPrskEsV in Stathmin (in vivo); S38 sVPEFPLsPPkKkDL in Stathmin (in vivo)
- IRS1 (insulin receptor substrate 1): S323 MVGGKPGsFRVRAss (in vitro); S441 SPCDFRSsFRsVtPD (in vitro)
- MAPT (microtubule associated protein tau): S352 DFKDrVQskIGsLDN in Tubulin-binding (in vitro); S258 PDLkNVKskIGstEN in Tubulin-binding (in vitro); S324 kVTskCGsLGNIHHk in Tubulin-binding (in vitro); S293 NVQskCGsKDNIkHV in Tubulin-binding (in vitro)
- SHC1 (SHC adaptor protein 1): T206 VPGAkGAtRRRKPCs in PID (in vitro); S213 tRRRKPCsRPLSSIL in PID (in vitro); S139 EEWTRHGsFVNkPtR (in vivo and in vitro)
- GHRL (ghrelin and obestatin prepropeptide): S41 RVQQRKEsKKPPAKL in Motilin_ghrelin (in vitro)
- MSX2 (msh homeobox 2): T135 HMsPTTCtLRKHKtN (in vivo and in vitro); T141 CtLRKHKtNRKPRTP (in vivo and in vitro)
- SYT6 (synaptotagmin 6): T418 RLKKKKttIKKNTLN in C2 (in vitro); T417 RRLKKKKttIKKNTL in C2 (in vitro); T283 DRKCKLQtRVHRKTL in C2 (in vitro)
- PTPN11 (protein tyrosine phosphatase non-receptor type 11): S591 GLMQQQksFR_____ (in vivo); S576 CAEMREDsARVyENV (in vivo)
- LIN28B (lin-28 RNA binding posttranscriptional regulator B): S243 EQSKkGPsVQKRKKT (in vivo)
- RPS6KB2 (ribosomal protein S6 kinase B2): S473 PPSGTKKsKRGRGRP (in vitro); S473 PPSGTKKsKRGRGRP (in vivo and in vitro)
- TYR (tyrosinase): S527 DYHsLYQsHL_____ (in vivo and in vitro); S523 MEKEDYHsLYQsHL_ (in vivo and in vitro)
- TRPV6 (transient receptor potential cation channel subfamily V member 6): S184 LARRAsVsARAtGTA in Ank_2 (in vivo); T728 MPSVSRstSRssANW (in vivo)
- IBTK (inhibitor of Bruton tyrosine kinase): S1200 ASSLHsVsSksFRDF (in vivo and in vitro); S1203 LHsVsSksFRDFLLE (in vivo and in vitro)
- AKT1 (AKT serine/threonine kinase 1): S473 RPHFPQFsysAsGtA in Pkinase_C (in vitro); T308 kDGAtMKtFCGtPEy in Pkinase (in vitro)
- TRPV1 (transient receptor potential cation channel subfamily V member 1): T705 WKLQRAItILDTEKS (in vitro)
- FCER1G (Fc epsilon receptor Ig): S69 DGVytGLstRNQEty in ITAM (in vitro)
- ITGB2 (integrin subunit beta 2): S745 FEkEKLksQWNNDNP in Integrin_b_cyt (in vitro); T758 NPLFksAtttVMNPk in Integrin_b_cyt (in vitro)
- ILF3 (interleukin enhancer binding factor 3): S647 rGrGRGGsIRGRGRG (in vivo and in vitro)
- EIF4G1 (eukaryotic translation initiation factor 4 gamma 1): S1093 FAPGGRLsWGKGSSG (in vivo)
- GSK3A (glycogen synthase kinase 3 alpha): S21 sGrARtssFAEPGGG (in vitro); S21 sGrARtssFAEPGGG (in vivo)
- TUBA1B (tubulin alpha 1b): T253 GALNVDLtEFQtNLV (in vivo and in vitro, rat kinase)
- EPHA2 (EPH receptor A2): S892 ADFDPRVsIRLPsts (in vivo and in vitro)
- MFN1 (mitofusin 1): S284 QNRIFFVsAkEVLsA (in vitro); S290 VsAkEVLsARKQKAQ (in vitro); S86 AFFGRTSsGKSSVIN in Dynamin_N (in vivo and in vitro)
- NCF1 (neutrophil cytosolic factor 1): S320 QRsRKRLsQDAYRRN in NECFESHC (in vitro); S315 AHsIHQRsRKRLsQD in NECFESHC (in vitro); S328 QDAYRRNsVRFLQQR in NECFESHC (in vitro); S370 PAVPPRPsADLILNR in p47_phox_C (in vitro); S303 RGAPPRRssIRNAHs in NECFESHC (in vitro); S359 EERQtQRsKPQPAVP in p47_phox_C (in vitro); S304 GAPPRRssIRNAHsI in NECFESHC (in vitro); S379 DLILNRCsEstKRKL in p47_phox_C (in vitro)
- EPB41 (erythrocyte membrane protein band 4.1): S312 QAQTRQAsALIDRPA in FA (in vivo)
- DAB2 (DAB adaptor protein 2): S24 QAAPKAPsKKEKKKG (in vitro)
- KCNC4 (potassium voltage-gated channel subfamily C member 4): S9 ISSVCVssYRGRKsG in Potassium_chann (in vitro); S21 KsGNKPPsKTCLKEE in Potassium_chann (in vitro); S8 MISSVCVssYRGRKs in Potassium_chann (in vitro); S15 ssYRGRKsGNKPPsK in Potassium_chann (in vitro)
- GSK3B (glycogen synthase kinase 3 beta): S9 SGRPRttsFAEsCkP (in vitro); S9 SGRPRttsFAEsCkP (in vivo)
- OCLN (occludin): S490 RLKQVkGsADYKSKK in Occludin_ELL (in vivo and in vitro)
- KLHL3 (kelch like family member 3): S433 PMNTRRSsVGVGVVE in Kelch_1 (in vivo and in vitro)
- ANXA2 (annexin A2): S26 tPPsAyGsVkAytNF (in vivo)
- ACSL4 (acyl-CoA synthetase long chain family member 4): T328 LAHVLELtAEISCFT in AMP-binding (in vivo and in vitro)
- MARCKS (myristoylated alanine rich protein kinase C substrate): S163 KRFsFkKsFkLsGFs in MARCKS (in vivo); S159 kkKKKRFsFkKsFkL in MARCKS (in vivo)
- CD5 (CD5 molecule): T434 MsFHRNHtAtVRsHA (in vitro, rat kinase); T436 FHRNHtAtVRsHAEN (in vitro, rat kinase)
- CHAT (choline O-acetyltransferase): S476 HKAAVPAsEKLLLLK in Carn_acyltransf (in vitro); S346 LLKHVTQssRKLIRA in Carn_acyltransf (in vitro); S440 VPTYESAsIRRFQEG in Carn_acyltransf (in vitro); S347 LKHVTQssRKLIRAD in Carn_acyltransf (in vitro); T255 TVLVKDStNRDSLDM in Carn_acyltransf (in vitro)
- FUS (FUS DNA/RNA binding protein): S257 GrGGMGGsDrGGFNk (in vitro)
- KIR3DL1 (killer cell immunoglobulin like receptor, three Ig domains and long cytoplasmic tail 1): S415 QRKITRPsQRPKtPP (in vitro)
- MCU (mitochondrial calcium uniporter): S92 VISVRLPsRRERCQF (in vitro)
- NOX5 (NADPH oxidase 5): T494 KRLsRSVtMRKsQRS in FAD_binding_8 (in vivo); S498 RSVtMRKsQRSsKGS in FAD_binding_8 (in vivo)
- C5AR1 (complement C5a receptor 1): S334 sVVREsKsFTRsTVD (in vivo and in vitro)
